PDEs 1–4 (orange symbols) hydrolyze cAMP (yellow shaded background) generated by the Beta-adrenergic signaling pathway (red shaded background)
Interaction between phosphodiesterases in the regulation of the cardiac β-adrenergic pathway. Claire Y. Zhao, et al. J Mol Cell Cardiol. ;88:29-38. PMC4641241, Fig. 1

PDEs 1–4 (orange symbols) hydrolyze cAMP (yellow shaded background) generated by the β-adrenergic signaling pathway (red shaded background). cGMP, in turn, regulates the hydrolytic activity of PDEs 1, 2, and 3. Schematic for the β-adrenergic pathway is adapted from Saucerman et al. [].
